A KEGG ortholog group

Pathways
  Maturity onset diabetes of the young (map04950)
  Transcriptional misregulation in cancer (map05202)

Functional classification
  KEGG Orthology (KO) > Brite Hierarchies > Protein families: genetic information processing > Transcription factors
  Transcription factors > Eukaryotic type > Helix-turn-helix > Homeo domain ANTP: NKL

The ortholog described above: homeobox protein HEX
KEGG ortholog K08024
Symbol: HHEX, HEX, PRH

Genes in model organisms
  Homo sapiens (human): HHEX
  Mus musculus (house mouse): Hhex
  Drosophila melanogaster (fruit fly): HHEX
  Caenorhabditis elegans (nematode): pha-2
  Rattus norvegicus (rat): Hhex
  Danio rerio (zebrafish): hhex

References
  Soufi A and Jayaraman PS. PRH/Hex: an oligomeric transcription factor and multifunctional regulator of cell fate. Biochem J 412:399-413 (2008) doi:10.1042/BJ20080035
  Bedford FK et al. HEX: a novel homeobox gene expressed during haematopoiesis and conserved between mouse and human. Nucleic Acids Res 21:1245-9 (1993) PMID:8096636
